microRNA: mmu-miR-370-3p
Species: Mus musculus
Database: miRTarBase
Content: experimentally tested microRNA to target interactions; genes are those of the organism named

Repressed targets with strong evidence (5):
- Bmpr2 (bone morphogenetic protein receptor type 2): Luciferase reporter assay (site cugcagcaagaacaaagcagga, cugcagcaagaacaacuacuua); PMID 22587915
- Dnmt3a (DNA methyltransferase 3A): Luciferase reporter assay, Western blot; PMID 23399934
- Estq1 (estradiol regulated response QTL 1): Luciferase reporter assay (site aacgaaauccaaggagcagga, aacgaaauccaaggcuacuua); PMID 22587915
- Fgf1 (fibroblast growth factor 1): Luciferase reporter assay, Western blotting, qRT-PCR; PMID 33994863
- Tgfbr3 (transforming growth factor, beta receptor III): Luciferase reporter assay, qRT-PCR, Western blot (site CAGCAGGA, CAGCAGG); PMID 24351048

Weak evidence from HITS-CLIP, PMID 21258322 (11):
- Atad2 (ATPase family, AAA domain containing 2)
- Cdnf (cerebral dopamine neurotrophic factor)
- Cyp2j5 (cytochrome P450, family 2, subfamily j, polypeptide 5)
- Intu (inturned planar cell polarity protein)
- Lars2 (leucyl-tRNA synthetase, mitochondrial)
- Psmb11 (proteasome (prosome, macropain) subunit, beta type, 11)
- Slc5a3 (solute carrier family 5 (inositol transporters), member 3)
- Slc7a14 (solute carrier family 7 (cationic amino acid transporter, y+ system), member 14)
- Utp23 (UTP23 small subunit processome component)
- Wnt2b (wingless-type MMTV integration siteWNT)
- Zbtb2 (zinc finger and BTB domain containing 2)

Weak evidence from HITS-CLIP, PMID 23142080 (3):
Qki, Cnnm1, Lhfpl3

Weak evidence from HITS-CLIP, PMID 23597149 (1):
- Klhl21 (kelch-like 21)

Weak evidence from HITS-CLIP, PMID 25083871 (2):
- Lin28a (lin-28 homolog A)
- Mtor (mechanistic target of rapamycin kinase)
